DDX46: innate immunity interactions
Curated in InnateDB. Organism: Homo sapiens.

DDX46 interacts with ELAVL1 (physical association; DDX46 rna). anti bait coimmunoprecipitation, epithelial cell, cervical cancer cell line, PMID 19322201
DDX46 interacts with Stat3 (physical association). pull down, epithelial cell, embryonic kidney cell line, PMID 24013128